Protein: PASK (PAS domain containing serine/threonine kinase)
Species: Homo sapiens
Database: PhosphoSitePlus regulatory sites
Protein type: EC 2.7.11.1; KINASE; Kinase, protein; Protein kinase, CAMK; Protein kinase, Ser/Thr (non-receptor)
UniProt: Q96RG2

Modified sites with a known effect (1):
- T307 phosphorylation: VGRARDGtTFPLSLK | function: phosphorylation; enzymatic activity, induced | process: cell differentiation, induced; signaling pathway regulation | note: mTORC1 signaling for muscle cell differentiation, Wdr5 phosphorylation | PMID 31072927
